Organism: Homo sapiens
Source: DisGeNet, disease

Members (3):
1. GALE, GALK1, GALT

Category: UDPglucose 4-epimerase deficiency disease